a D-galactosylceramide (cpd39851) in ModelSEED biochemistry

formula C10H17NO8R2, charge 0; SMILES *C(=O)N[C@@H](COC1O[C@H](CO)[C@H](O)[C@H](O)[C@H]1O)[C@@H](*)O

Synonyms: galactocerebroside; galactosylceramides

ChEBI 36498

Formed in:
- UDP-D-galactopyranose + an N-acyl-sphingoid base <=> UDP + H+ + a D-galactosylceramide (rxn52602)
Consumed in:
- H2O + a D-galactosylceramide <=> Galactose + an N-acyl-sphingoid base (rxn51726)